PFK atp c inhibition in an unnamed organism
Subsystem of Haiman2020 - Full Kinase Regulatory Model of Erythrocyte Glycolysis (BioModels MODEL2012150001), a genome-scale metabolic model of an unnamed organism. It holds 4 reactions.

1. pfk_T0-atp binding
   ATP + PFK (pfk_T0_c) ⇌ PFK-atp complex (pfk_T1_c)  (cytosol)

2. pfk_T1-atp binding
   ATP + PFK-atp complex (pfk_T1_c) ⇌ PFK-atp complex (pfk_T2_c)  (cytosol)

3. pfk_T2-atp binding
   ATP + PFK-atp complex (pfk_T2_c) ⇌ PFK-atp complex (pfk_T3_c)  (cytosol)

4. pfk_T3-atp binding
   ATP + PFK-atp complex (pfk_T3_c) ⇌ PFK-atp complex (pfk_T4_c)  (cytosol)